3-(6-isobutyl-9-methoxy-1,4-dioxo-1,2,3,4,6,7,12,12a-octahydropyrazino(1',2'-1,6)pyrido(3,4-b)indol-3-yl)propionic acid tert-butyl ester
Mus musculus, Comparative Toxicogenomics Database, MeSH C541506

Interactions in context:
- 3-(6-isobutyl-9-methoxy-1,4-dioxo-1,2,3,4,6,7,12,12a-octahydropyrazino(1',2'-1,6)pyrido(3,4-b)indol-3-yl)propionic acid tert-butyl ester inhibits the reaction [ABCG2 protein results in decreased export of Zidovudine] (PMID 17437964)
- 3-(6-isobutyl-9-methoxy-1,4-dioxo-1,2,3,4,6,7,12,12a-octahydropyrazino(1',2'-1,6)pyrido(3,4-b)indol-3-yl)propionic acid tert-butyl ester inhibits the reaction [ABCG2 protein results in increased export of abacavir] (PMID 19056916)
- 3-(6-isobutyl-9-methoxy-1,4-dioxo-1,2,3,4,6,7,12,12a-octahydropyrazino(1',2'-1,6)pyrido(3,4-b)indol-3-yl)propionic acid tert-butyl ester inhibits the reaction [ABCG2 protein results in increased export of Imatinib Mesylate] (PMID 19056916)
- 3-(6-isobutyl-9-methoxy-1,4-dioxo-1,2,3,4,6,7,12,12a-octahydropyrazino(1',2'-1,6)pyrido(3,4-b)indol-3-yl)propionic acid tert-butyl ester inhibits the reaction [ABCG2 protein results in increased export of Prazosin] (PMID 19056916)
- 3-(6-isobutyl-9-methoxy-1,4-dioxo-1,2,3,4,6,7,12,12a-octahydropyrazino(1',2'-1,6)pyrido(3,4-b)indol-3-yl)propionic acid tert-butyl ester inhibits the reaction [ABCG2 protein results in increased export of Zidovudine] (PMID 19056916)
- 3-(6-isobutyl-9-methoxy-1,4-dioxo-1,2,3,4,6,7,12,12a-octahydropyrazino(1',2'-1,6)pyrido(3,4-b)indol-3-yl)propionic acid tert-butyl ester inhibits the reaction [ABCG2 protein results in increased transport of ethirimol] (PMID 37011773)
- 3-(6-isobutyl-9-methoxy-1,4-dioxo-1,2,3,4,6,7,12,12a-octahydropyrazino(1',2'-1,6)pyrido(3,4-b)indol-3-yl)propionic acid tert-butyl ester inhibits the reaction [ABCG2 protein results in increased transport of flupyradifurone] (PMID 37011773)
- 3-(6-isobutyl-9-methoxy-1,4-dioxo-1,2,3,4,6,7,12,12a-octahydropyrazino(1',2'-1,6)pyrido(3,4-b)indol-3-yl)propionic acid tert-butyl ester inhibits the reaction [ABCG2 protein results in increased transport of tolfenamic acid] (PMID 34062171)

Effects on cell and tissue processes:
- 3-(6-isobutyl-9-methoxy-1,4-dioxo-1,2,3,4,6,7,12,12a-octahydropyrazino(1',2'-1,6)pyrido(3,4-b)indol-3-yl)propionic acid tert-butyl ester inhibits the reaction [[ABCG2 protein results in increased xenobiotic transport] which results in increased transport of tolfenamic acid], in Madin Darby Canine Kidney Cells (PMID 34062171)
